Organism: Homo sapiens

Regulation collected from pathway and interaction resources:
1. MAPK1 (Mitogen-activated protein kinase 1) inhibits [this gene product] [REACH, RLIMS-P, SIGNOR, Sparser, iPTMnet; PMID 27107697]
2. MYC (Myc proto-oncogene protein) inhibits [this gene product] [SPIKE; PMID 17093053]
3. Signalling regulators without a cited paper, each activates [this gene product]: CALML6, GNB5 [KEGG]; PRKACA [KEGG, PhosphoSite, iPTMnet]
4. FOXP3 (Forkhead box protein P3) regulates transcription of [this gene product] [HTRIdb; PMID 20554955]
5. Phosphorylation at Ser394 by MAPK1 [REACH, RLIMS-P, SIGNOR, Sparser; PMID 27107697]
6. Phosphorylation at Ser587 by PRKACA [PhosphoSite]
7. Binding partners, no direction known: CACNG3 [KEGG, Wang]; DISP3 [HPRD, SPIKE; PMID 16169070, 17145710]; FAM118B [HPRD, SPIKE; PMID 16169070, 17145710]

Intercellular roles and location: intracellular, plasma membrane
NetPath pathways: T Cell Receptor (TCR)

Target: RASGRP2
Identifier: Q7LDG7
Protein name: RAS guanyl-releasing protein 2